PAX3: pathway-derived functional interactions
Reactome functional interaction network. Organism: Homo sapiens.

PAX3 acts on [activation, same complex, shared input] FOXD3.
PAX3 acts on [activation] ALX3, SOX2.
PAX3 acts on [expression control] BCL2L1, MET, RNMT.
PAX3 acts on and is inhibited (-) by [activation, inhibition] HDAC1, RB1.
PAX3 inhibits (-) [inhibition, same complex, shared input] SOX10.
PAX3 inhibits (-) [inhibition] CREB1, CTNNB1, EDN1, EDN3, EDNRB, LEF1, MITF.
PAX3 is acted on by [expression control] CTBP2, TCF12.
PAX3 is functionally linked, without direction, to [same complex, shared input] NCOA1.
PAX3 is functionally linked, without direction, to [same reaction] SNAI2, SOX9, ZIC1.